Variant: FERMT1 mutation
KEGG variant 55612v1, Homo sapiens
Type: Loss of function
Gene: FERMT1  fermitin family homolog 1

Variations
  mutations; OmimVar: 607900

Networks
  Integrin signaling (nt06548)

Diseases
  Kindler syndrome (H00588)

References
  Siegel DH et al. Loss of kindlin-1, a human homolog of the Caenorhabditis elegans actin-extracellular-matrix linker protein UNC-112, causes Kindler syndrome. Am J Hum Genet 73:174-87 (2003) doi:10.1086/376609
